# hsa-miR-4301

Organism: Homo sapiens
Source: DIANA-TarBase

Experimentally supported targets (5):
BRWD1, FECH, MAGI1, NLRC3, PSMA4
